One subsystem of Curated model of A. baumannii ATCC 19606 (BioModels MODEL2406250008), a genome-scale metabolic model of Acinetobacter baumannii ATCC 19606 = CIP 70.34 = JCM 6841: 18 reactions and 49 genes.

1. Succinate:CoA ligase (ADP-forming), EC 6.2.1.5
   ADP + Orthophosphate + Succinyl-CoA ⇌ ATP + Succinate + CoA  (cytoplasm)
   Genes: PROKKA_01888 and PROKKA_01889

2. (2S,3R)-3-hydroxybutane-1,2,3-tricarboxylate pyruvate-lyase (succinate-forming), EC 4.1.3.30
   (2S,3R)-3-Hydroxybutane-1,2,3-tricarboxylate ⇌ Pyruvate + Succinate  (cytoplasm)
   Genes: PROKKA_01031

3. L-Alanine:3-oxopropanoate aminotransferase, EC 2.6.1.18
   L-Alanine + 3-Oxopropanoate ⇌ Pyruvate + beta-Alanine  (cytoplasm)
   Genes: PROKKA_02390

4. 3-Oxopropanoate:NAD+ oxidoreductase (decarboxylating, CoA-acetylating), EC 1.2.1.18, 1.2.1.27
   3-Oxopropanoate + CoA + NAD+ → Acetyl-CoA + CO2 + NADH + H+  (cytoplasm)
   Genes: PROKKA_02391 or PROKKA_01001

5. Acetyl-CoA:carbon-dioxide ligase (ADP-forming), EC 6.4.1.2
   Acetyl-CoA + ATP + HCO3- → Malonyl-CoA + ADP + Orthophosphate  (cytoplasm)
   Genes: (PROKKA_02610 or PROKKA_01722 or PROKKA_02609 or PROKKA_00534) and (PROKKA_03741 or PROKKA_02609 or PROKKA_03601)

6. Propanoyl-CoA:oxaloacetate C-propanoyltransferase (thioester-hydrolysing, 1-carboxyethyl-forming), EC 2.3.3.5
   2-Methylcitrate + CoA ⇌ Propanoyl-CoA + Oxaloacetate  (cytoplasm)
   Genes: PROKKA_01030

7. propanoyl-CoA:phosphate propanoyltransferase, EC 2.3.1.8, 2.3.1.222
   Propanoyl-CoA + Orthophosphate ⇌ Propanoyl phosphate + CoA  (cytoplasm)
   Genes: PROKKA_02211 or PROKKA_00635

8. ATP:propanoate phosphotransferase, EC 2.7.2.1, 2.7.2.15
   Propanoate + ATP ⇌ Propanoyl phosphate + ADP  (cytoplasm)
   Genes: PROKKA_00634

9. Propionyladenylate:CoA propionyltransferase, EC 6.2.1.1, 6.2.1.17
   Propionyladenylate + CoA ⇌ AMP + Propanoyl-CoA  (cytoplasm)
   Genes: PROKKA_02495 or PROKKA_01207 or PROKKA_00999

10. Propanoyl-CoA:carbon-dioxide ligase (ADP-forming), EC 6.4.1.3
   ATP + Propanoyl-CoA + HCO3- → ADP + Orthophosphate + (S)-Methylmalonyl-CoA  (cytoplasm)
   Genes: PROKKA_01636

11. propanoyl-CoA:formate C-propanoyltransferase, EC 2.3.1.54
   2-Oxobutanoate + CoA ⇌ Propanoyl-CoA + Formate  (cytoplasm)

12. (S)-Methylmalonate semialdehyde:NAD+ oxidoreductase (CoA-propanoylating), EC 1.2.1.27
   (S)-Methylmalonate semialdehyde + CoA + NAD+ → Propanoyl-CoA + CO2 + NADH + H+  (cytoplasm)
   Genes: PROKKA_02391 or PROKKA_01001

13. ATP:propanoate adenylyltransferase, EC 6.2.1.1, 6.2.1.17
   ATP + Propanoate → Diphosphate + Propionyladenylate  (cytoplasm)
   Genes: PROKKA_02495 or PROKKA_01207 or PROKKA_00999

14. alcohol dehydrogenase, EC 1.1.1.-
   Methylglyoxal + NADPH + H+ → Hydroxyacetone + NADP+  (cytoplasm)
   Genes: PROKKA_00569 or PROKKA_03348 or PROKKA_03358 or PROKKA_02444 or PROKKA_01272 or PROKKA_01333 or PROKKA_01635 or PROKKA_03434 or PROKKA_03353 or PROKKA_00211 or PROKKA_00733

15. 2-Propyn-1-al:NAD+ oxidoreductase, EC 1.2.1.3
   2-Propynal + NAD+ → Propynoate + NADH + H+  (cytoplasm)
   Genes: PROKKA_03701 or PROKKA_02119 or PROKKA_02541 or PROKKA_00219

16. 3-Hydroxypropionyl-CoA hydro-lyase, EC 4.2.1.17, 4.2.1.116
   3-Hydroxypropionyl-CoA ⇌ Propenoyl-CoA + H2O  (cytoplasm)
   Genes: PROKKA_00997 or PROKKA_00568 or PROKKA_03338 or PROKKA_03672 or PROKKA_03728 or PROKKA_03089 or PROKKA_01638 or PROKKA_02023 or PROKKA_03742 or PROKKA_03721 or PROKKA_03671 or PROKKA_00204 or PROKKA_00996 or PROKKA_00821

17. 3-Hydroxypropanonyl-CoA hydrolase, EC 3.1.2.4
   3-Hydroxypropionyl-CoA + H2O → 3-Hydroxypropanoate + CoA  (cytoplasm)
   Genes: PROKKA_00996 or PROKKA_03089

18. 2-Hydroxybutyrate:NAD+ oxidoreductase, EC 1.2.1.3
   2-Hydroxybutanoate + NAD+ ⇌ 2-Oxobutanoate + NADH + H+  (cytoplasm)
   Genes: PROKKA_02541

Subsystem: Propanoate metabolism